Valganciclovir
Rattus norvegicus, Comparative Toxicogenomics Database, MeSH D000077562

Interactions in context:
- Valganciclovir inhibits the reaction [SLC15A2 protein results in increased transport of glycylsarcosine] (PMID 10824137)
